# ACVR1B+TGFBR2
Organism: Homo sapiens

Ligands in cell-cell communication lists:
- TGFB1 (Transforming growth factor beta-1 proprotein): listed by CellChatDB (via LIANA), CellChatDB v2, Cellinker (via LIANA), LIANA consensus; TGFb signalling; secreted signaling; PMID 27449815
- TGFB2 (Transforming growth factor beta-2 proprotein): listed by CellChatDB (via LIANA), CellChatDB v2, Cellinker (via LIANA), LIANA consensus; TGFb signalling; secreted signaling; PMID 27449815
- TGFB3 (Transforming growth factor beta-3 proprotein): listed by CellChatDB (via LIANA), CellChatDB v2, Cellinker (via LIANA), LIANA consensus; TGFb signalling; secreted signaling; PMID 27449815
- BAMBI (BMP and activin membrane-bound inhibitor homolog): listed by OmniPath ligrecextra; inhibition